RRAGD mutation
KEGG variant 58528v1, Homo sapiens
Type: Gain of function
Gene: RRAGD  Ras related GTP binding D

[Variations]
* mutations; OmimVar: 608268

[Networks]
* mTOR signaling (nt06522)

[Diseases]
* Hypomagnesemia (H01210)

[References]
* Schlingmann KP et al. mTOR-Activating Mutations in RRAGD Are Causative for Kidney Tubulopathy and Cardiomyopathy. J Am Soc Nephrol 32:2885-2899 (2021) doi:10.1681/ASN.2021030333
